Monoterpene degradation in Castellaniella defragrans (strain DSM 12143 / CCUG 39792 / 65Phen) (Alcaligenes defragrans)

Class: Terpene metabolism

Member: Limonene dehydrogenase subunit A, gene ctmA, UniProt W8X9R6, EC 1.17.99.8
  (4S)-limonene + A + H2O => (4S)-perillyl alcohol + AH2 [RHEA:62564] PMID:29716998
  (4R)-limonene + A + H2O => (4R)-perillyl alcohol + AH2 [RHEA:62560] PMID:29716998
  Cofactors: FAD
  Regulation: The presence of molecular oxygen causes a 40% reduction in specific activity.
  Location: Cytoplasm
  Evidence for the pathway: experimental (PMID:24952578, PMID:29716998)
Member: Limonene dehydrogenase subunit B, gene ctmB, UniProt W8X092, EC 1.17.99.8
  (4S)-limonene + A + H2O => (4S)-perillyl alcohol + AH2 [RHEA:62564] PMID:29716998
  (4R)-limonene + A + H2O => (4R)-perillyl alcohol + AH2 [RHEA:62560] PMID:29716998
  Cofactors: FAD
  Regulation: The presence of molecular oxygen causes a 40% reduction in specific activity.
  Location: Cytoplasm
  Evidence for the pathway: experimental (PMID:24952578, PMID:29716998)
Member: 2Fe-2S ferredoxin CtmE, gene ctmE, UniProt W8X5L3
  Cofactors: [2Fe-2S] cluster
  Function: Involved in the degradation of the cyclic monoterpene limonene (PubMed:24952578). Probably part of an electron transfer system involved in the oxidation of limonene to perillyl alcohol (Probable).
  Evidence for the pathway: experimental (PMID:24952578)
Member: Probable ferredoxin reductase CtmF, gene ctmF, UniProt W8X9R5, EC 1.-.-.-
  Cofactors: FAD
  Function: Involved in the degradation of the cyclic monoterpene limonene (PubMed:24952578). Probably part of an electron transfer system involved in the oxidation of limonene to perillyl alcohol (Probable).
  Evidence for the pathway: experimental (PMID:24952578)
Member: Geraniol dehydrogenase, gene geoA, UniProt H1ZV38, EC 1.1.1.347, 1.1.1.144
  (2E)-geraniol + NAD(+) => (2E)-geranial + NADH + H(+) [RHEA:34347] PMID:22286981
  perillyl alcohol + NAD(+) => perillyl aldehyde + NADH + H(+) [RHEA:10664] PMID:22286981
  Cofactors: Zn(2+)
  Regulation: Is inhibited by EDTA, N-ethylmaleimide, diethylpyrocarbonate, and 1-cyclohexyl-N-(2-morpholinoethyl)carbodiimide in vitro.
  Evidence for the pathway: experimental (PMID:22286981, PMID:24952578)
Member: Geranial dehydrogenase, gene geoB, UniProt H1ZV37, EC 1.2.1.86
  (2E)-geranial + NAD(+) + H2O => geranate + NADH + 2 H(+) [RHEA:34351] PMID:22286981
  perillyl aldehyde + NAD(+) + H2O => perillate + NADH + 2 H(+) [RHEA:31299] PMID:24952578
  Function: Involved in the degradation of the monoterpenes beta-myrcene and limonene (PubMed:22286981, PubMed:24952578). During anaerobic degradation of beta-myrcene, catalyzes the NAD(+)-dependent oxidation of geranial to geranic acid (PubMed:22286981). Seems to be specific for the trans-isomer geranial, since it does not act on the cis-isomer neral (PubMed:22286981). During degradation of limonene, catalyzes the NAD(+)-dependent conversion of perillyl aldehyde to perrilic acid (Probable).
  Evidence for the pathway: experimental (PMID:22286981, PMID:24952578)
Member: Linalool dehydratase/isomerase, gene ldi, UniProt E1XUJ2, EC 4.2.1.127, 5.4.4.4
  (S)-linalool = beta-myrcene + H2O [RHEA:30711] PMID:20663876, PMID:21950166, PMID:27062179, PMID:28068311
  (2E)-geraniol = (S)-linalool [RHEA:30715] PMID:20663876, PMID:21950166, PMID:27062179, PMID:28068311
  Regulation: Is inhibited by molecular oxygen, high salt concentrations (NaCl, KCl, or MgCl(2)), urea, and Ti(III)citrate. Activity is not affected by EDTA.
  Location: Periplasm
  Function: Anaerobically catalyzes the stereospecific hydration of beta-myrcene to (3S)-linalool and the isomerization of (3S)-linalool to geraniol (PubMed:20663876, PubMed:28068311, Ref.8). Is thus involved in the initial steps of the anaerobic degradation of the monoterpene beta-myrcene (PubMed:20663876). Also catalyzes the reverse reactions, i.e. the isomerization of geraniol to linalool and the dehydration of linalool to myrcene (PubMed:20663876, PubMed:28068311, Ref.8). In this direction, the formation of myrcene from geraniol may be seen as a detoxification process for the monoterpene alcohol (PubMed:20663876). Shows a relatively broad substrate specificity and can use various geraniol and linalool derivatives (PubMed:28068311). Substrates required a specific alpha-methylallyl alcohol signature motif (PubMed:28068311). Neither the monoterpenes alpha- and beta-ocimene nor the monoterpenoids citronellol and nerol can be used as substrates (PubMed:20663876).
  Evidence for the pathway: experimental (PMID:20663876, PMID:22286981)
